Pathway figure: The Piezo1 Mechanosensitive Channel in Heart Failure
Paper: The Role of the Piezo1 Mechanosensitive Channel in Heart Failure. Weihua Yuan, et al. Curr Issues Mol Biol. 2023 Jul;45(7):5830-5848. PMC10378680, F2

Caption: Schematic diagram of the mechanism of action of Piezo1 in cardiac fibroblasts. Mechanical stress induces Piezo1 opening in fibroblasts and promotes IL-6 expression via the p38α MAPK signaling pathway. Mechanical stretch induces fibroblasts to secrete natriuretic peptides and ECM, and the increase in matrix stiffness may further upregulate Piezo1 expression and promote fibrosis progression (created with https://www.figdraw.com/static/index.html accessed on 5 June 2023).
